Neural crest cell migration in cancer
Organism: Homo sapiens. WikiPathways WP4565.
Classified as: neuroblastoma; cancer pathway; signaling pathway; migratory neural crest cell; brain-derived neurotrophic factor signaling pathway; cancer

Neural crest cells migrate and invade as part of normal development, but also as part of neuroblastoma metastasis in cancer. Many of the same growth factors, receptors and signaling pathways are involved. The participation of NTRK2 (TrkB), KIDINS220, and SORT1 (Sortilin) appear to be unique to the cancer signaling case, as well as the role for the intracellular domain fragment of NGFR (NGFR-ICD or p75ICD). Also see the closely related pathway, "Neural crest cells during development" (WP4564).

Interactions (the order is not curated; it follows the arrows of the diagram):
1. proBDNF modifies NGFR:NTRK2:SORT1 complex
2. NGFR:NTRK2:SORT1 complex -> NGFR-ICD (dashed line)
3. NGFR-ICD -> (AKT2, AKT3, AKT1 {P}) (dashed line)
4. (AKT2, AKT3, AKT1 {P}) -> (AKT3, AKT1 {P}, AKT2)
5. (AKT3, AKT1 {P}, AKT2) -> FOS:JUN complex
6. FOS:JUN complex drives transcription or translation of (TWIST1, CDH11)
7. BDNF binds NTRK2:KIDINS220 {P}:NGFR complex
8. BDNF binds NGFR:NTRK2 complex
9. (EPHB1, EPHB2, EPHB3, EPHB4, EPHB6) -> NTRK2:KIDINS220 {P}:NGFR complex (dashed line)
10. (EPHB1, EPHB2, EPHB3, EPHB4, EPHB6) -> ARF1 (dashed line)
11. (EPHB1, EPHB2, EPHB3, EPHB4, EPHB6) -> RAC1 {P} (dashed line)
12. (EPHB1, EPHB2, EPHB3, EPHB4, EPHB6) -> STAT3 {P} (dashed line)
13. ARF1 -> MMP8 (dashed line)
14. MMP8 -> Invasion (dashed line)
15. RAC1 {P} -> RHOA (dashed line)
16. RHOA -> Cytokeleton remodeling (dashed line)
17. Cytokeleton remodeling -> Invasion (dashed line)
18. STAT3 {P} -> STAT3 {P} [nucleus]
19. STAT3 {P} [nucleus] drives transcription or translation of (MMP2, TWIST1, MMP9)
20. F2RL2 -> RAC1 (dashed line)
21. RAC1 -> RAC1 {P}
22. RAC1 {P} -> (PAK2, PAK3, PAK4, PAK5, PAK6, PAK1 {P})
23. (PAK2, PAK3, PAK4, PAK5, PAK6, PAK1 {P}) -| RHOA
24. PIK3CA:PIK3CB:PIK3CD:PIK3R3:PIK3R4:PIK3R5:PIK3R6:PIK3CG complex -> (AKT2, AKT3, AKT1 {P}) (dashed line)

Also drawn, without a connecting line: MMP2; MMP9

Genes and proteins (42): AKT2, AKT3, CDH11, NGEF, FOS, EPHB1, MMP9, MMP2, PIK3CA, PIK3CB, PIK3CD, PIK3R3, PIK3R4, PIK3R5, PIK3R6, TIAM1, TRIO, NTRK2, MMP8, TWIST1, PIK3CG, ARF1, RAC1, AKT1, KIDINS220, BDNF, F2RL2, JUN, RHOA, STAT3, NGFR, EPHB2, EPHB3, EPHB4, EPHB6, PAK2, PAK3, PAK4, PAK5, PAK6, PAK1, SORT1

Diagram labels: Increased level of EMT markers; Nucleus; Cytoplasm
References:
- Wislet S et al. (2018) From Neural Crest Development to Cancer and Vice Versa: How p75NTRand (Pro)neurotrophins Could Act on Cell Migration and Invasion? Front Mol Neurosci. PMID 30190671